Arachidonic acid metabolism in Saccharomyces cerevisiae S288C
Subsystem of yeast-GEM, a genome-scale metabolic model of Saccharomyces cerevisiae S288C, version 9.1.1. It holds 6 reactions and 1 gene.

1. leukotriene A4 hydrolase (r_0703), EC 3.3.2.6
   H2O + leukotriene A4 ⇌ (5S,6S)-di-HETE  (cytoplasm)
   Genes: LAP2
   Evidence: PMID 11601994

2. leukotriene A4 hydrolase (r_0704), EC 3.3.2.6
   H2O + leukotriene A4 ⇌ (5S,6S)-di-HETE  (nucleus)
   Genes: LAP2
   Evidence: PMID 11601994

3. leukotriene A4 hydrolase (r_0705), EC 3.3.2.6
   H2O + leukotriene A4 ⇌ Delta(6)-trans,Delta(8)-cis-leukotriene B4  (cytoplasm)
   Genes: LAP2
   Evidence: PMID 11601994

4. leukotriene A4 hydrolase (r_0706), EC 3.3.2.6
   H2O + leukotriene A4 ⇌ Delta(6)-trans,Delta(8)-cis-leukotriene B4  (nucleus)
   Genes: LAP2
   Evidence: PMID 11601994

5. leukotriene A4 hydrolase (r_0707), EC 3.3.2.6
   H2O + leukotriene A4 ⇌ leukotriene B4  (cytoplasm)
   Genes: LAP2
   Evidence: PMID 11601994
   KEGG R03057; MetaNetX MNXR107919

6. leukotriene A4 hydrolase (r_0708), EC 3.3.2.6
   H2O + leukotriene A4 ⇌ leukotriene B4  (nucleus)
   Genes: LAP2
   Evidence: PMID 11601994
   KEGG R03057; MetaNetX MNXR107919